Ligand: GLPG4716
Type: synthetic organic

Targets:
- chitinase 1 [CHIT1] (inhibitor, inhibition; pIC50 7.6; human; PMID 33078933)
- chitinase 1 [Chit1] (inhibitor, inhibition; pIC50 7.6; mouse; PMID 33078933)
- chitinase acidic [Chia1] (inhibitor, inhibition; pIC50 8.1; mouse; PMID 33078933)
- chitinase acidic [CHIA] (inhibitor, inhibition; pIC50 8.1; human; PMID 33078933)